Pathway: dimethylallyl diphosphate biosynthesis
Organism: Salmonella paratyphi A (strain ATCC 9150 / SARB42)

Class: Isoprenoid biosynthesis

Sub-pathway: dimethylallyl diphosphate from (2E)-4-hydroxy-3-methylbutenyl diphosphate
Step 1 of 1: 4-hydroxy-3-methylbut-2-enyl diphosphate reductase, gene ispH (SPA0050), UniProt Q5PKI4, EC 1.17.7.4
  isopentenyl diphosphate + 2 oxidized [2Fe-2S]-[ferredoxin] + H2O = (2E)-4-hydroxy-3-methylbut-2-enyl diphosphate + 2 reduced [2Fe-2S]-[ferredoxin] + 2 H(+) [RHEA:24488]
  dimethylallyl diphosphate + 2 oxidized [2Fe-2S]-[ferredoxin] + H2O = (2E)-4-hydroxy-3-methylbut-2-enyl diphosphate + 2 reduced [2Fe-2S]-[ferredoxin] + 2 H(+) [RHEA:24825]
  Cofactors: [4Fe-4S] cluster
  Function: Catalyzes the conversion of 1-hydroxy-2-methyl-2-(E)-butenyl 4-diphosphate (HMBPP) into a mixture of isopentenyl diphosphate (IPP) and dimethylallyl diphosphate (DMAPP). Acts in the terminal step of the DOXP/MEP pathway for isoprenoid precursor biosynthesis.
  Evidence for the pathway: by sequence model

Sub-pathway: dimethylallyl diphosphate from isopentenyl diphosphate
Step 1 of 1: Isopentenyl-diphosphate Delta-isomerase, gene idi (SPA2907), UniProt Q5PL31, EC 5.3.3.2
  isopentenyl diphosphate = dimethylallyl diphosphate [RHEA:23284]
  Cofactors: Mg(2+), Mn(2+)
  Location: Cytoplasm
  Evidence for the pathway: by sequence model
